PNPLA4 (Homo sapiens): relations recorded in Comparative Toxicogenomics Database
Pathway Commons computed the links between genes from records about chemicals. Many just mean that two genes share a chemical or a treatment in the cited papers.

PNPLA4 controls consumption of all-trans-retinyl palmitate [PMID 16741517, 17603008, 19181555].
PNPLA4 is affected by 2,3,7,8-tetrachlorodibenzodioxine [PMID 23152189]; CGP 52608 [PMID 28238834]; Copper [PMID 20971185]; Lactic Acid [PMID 30851411]; Nicotine [PMID 16949557]; Vitamin E [PMID 19244175]; aflatoxin B1 [PMID 27153756]; aristolochic acid A [PMID 33212167]; benzo[a]pyrene [PMID 27901495]; bisphenol A [PMID 31601247]; copper(II) sulfate [PMID 19549813]; cyclosporin A [PMID 20106945, 25562108]; doxorubicin [PMID 29803840]; fulvestrant [PMID 31601247]; ionomycin [PMID 15477007]; methotrexate [PMID 17400583]; methylmercury chloride [PMID 28001369]; nickel sulfate [PMID 22714537]; phorbol 13-acetate 12-myristate [PMID 15477007]; pyrrolidine dithiocarbamate [PMID 15477007]; silicon dioxide [PMID 25351596]; sodium arsenite [PMID 29319823]; testosterone [PMID 33359661]; valproic acid [PMID 23179753, 27188386]; vorinostat [PMID 27188386].
PNPLA4 is in a complex with RORA.